(R)-benzylsuccinyl-CoA:electron transfer flavoprotein oxidoreductase
KEGG reaction R05584

[Equation]
Benzylsuccinyl-CoA + 2 Electron-transferring flavoprotein <=> E-Phenylitaconyl-CoA + 2 Reduced electron-transferring flavoprotein

[Compounds]
Electron-transferring flavoprotein (C04253)
Reduced electron-transferring flavoprotein (C04570)
Benzylsuccinyl-CoA (C09817, C32H46N7O19P3S)
E-Phenylitaconyl-CoA (C09818, C32H44N7O19P3S)

[Substrate-product pairs]
Benzylsuccinyl-CoA / E-Phenylitaconyl-CoA (RC02037)

[Pathways]
Toluene degradation (map00623)
Metabolic pathways (map01100)
Microbial metabolism in diverse environments (map01120)
Degradation of aromatic compounds (map01220)

[Modules]
Toluene degradation, anaerobic, toluene => benzoyl-CoA (M00418)

[Enzymes]
1.3.99.22 Transferred to (EC 1.3.8.3)

[Orthologs]
(R)-benzylsuccinyl-CoA dehydrogenase (bbsG, K07545)

[Comment]
BbsG
